PD-1-mediated immune regulation
Targeting immune checkpoints in hematological malignancies. Basit Salik, et al. J Hematol Oncol. 2020;13:111. PMC7425174, F2

PD-1-mediated immune regulation. Under low expression levels of PD-L1, CD80 restricts PD-L1 function by forming the PD-L1/CD80 cis-heterodimer. The PD-L1/CD80 cis-heterodimer prevents the PD-1/PD-L1 trans-interaction, whereas the ability to bind to the CD28 co-stimulatory receptor is retained (left). Upregulation of PD-L1 on APCs allows the PDL-1/PD-1 trans-interaction, leading to SHP2-dependent negative regulation of the CD28 signaling pathway as well as transcriptional repression of TCR-induced effector genes (right)

Candidate Homo sapiens genes, from OCR of the figure and alias matching: APC, CD80, CD86, CD28
Candidate Mus musculus genes, from OCR of the figure and alias matching: Apc, Cd80, Cd86, Cd28
